cytisine
organism not stated, Comparative Toxicogenomics Database, MeSH C004712

Cytisine affects the activity of protein:
- HTR3A (PMID 9736758)

Interactions in context:
- cytisine affects the activity of [HTR3A protein binds to CHRNA4 protein] (PMID 9736758)
- cytisine binds to and results in increased activity of [CHRNA4 protein binds to CHRNB2 protein] (PMID 10942032, 17115136)
- cytisine binds to [CHRNA4 protein binds to CHRNB2 protein] (PMID 11124396)
